microRNA: hsa-miR-144-5p
Species: Homo sapiens
Database: DIANA-TarBase

Experimentally supported targets (52):
- NBEA (neurobeachin)
- RNF139 (ring finger protein 139)
- SUN1 (Sad1 and UNC84 domain containing 1)
- BTAF1 (B-TFIID TATA-box binding protein associated factor 1)
- FAR1 (fatty acyl-CoA reductase 1)
- RDX (radixin)
- KPNB1 (karyopherin subunit beta 1)
- CTNND1 (catenin delta 1)
- SETD3 (SET domain containing 3, actin N3(tau)-histidine methyltransferase)
- ZMIZ1 (zinc finger MIZ-type containing 1)
- LEPROT (leptin receptor overlapping transcript)
- SEC31A (SEC31 homolog A, COPII component)
- ZBTB38 (zinc finger and BTB domain containing 38)
- NOTCH2NLA (notch 2 N-terminal like A)
- TOMM70 (translocase of outer mitochondrial membrane 70)
- UBR3 (ubiquitin protein ligase E3 component n-recognin 3)
- PBX2P1 (PBX homeobox 2 pseudogene 1)
- ATP13A4 (ATPase 13A4)
- ABR (ABR activator of RhoGEF and GTPase)
- LIF (LIF interleukin 6 family cytokine)
- PRPF8 (pre-mRNA processing factor 8)
- PRR14L (proline rich 14 like)
- CUL3 (cullin 3)
- TSG101 (tumor susceptibility 101)
- DDX6 (DEAD-box helicase 6)
- MIER3 (MIER family member 3)
- OXSR1 (oxidative stress responsive kinase 1)
- DHTKD1 (dehydrogenase E1 and transketolase domain containing 1)
- PTGS2 (prostaglandin-endoperoxide synthase 2)
- TERF2IP (TERF2 interacting protein)
- SEC24A (SEC24 homolog A, COPII component)
- HAT1 (histone acetyltransferase 1)
- TP53BP1 (tumor protein p53 binding protein 1)
- SEPTIN11 (septin 11)
- ETV1 (ETS variant transcription factor 1)
- NUP98 (nucleoporin 98 and 96 precursor)
- SYNJ1 (synaptojanin 1)
- TNFRSF21 (TNF receptor superfamily member 21)
- PPP1R12A (protein phosphatase 1 regulatory subunit 12A)
- XPO5 (exportin 5)
- SRGN (serglycin)
- ZFHX4 (zinc finger homeobox 4)
- DEK (DEK proto-oncogene)
- SIX4 (SIX homeobox 4)
- MSH2 (mutS homolog 2)
- AP2B1 (adaptor related protein complex 2 subunit beta 1)
- ASB8 (ankyrin repeat and SOCS box containing 8)
- ZNF800 (zinc finger protein 800)
- NT5DC1 (5'-nucleotidase domain containing 1)
- WDFY1 (WD repeat and FYVE domain containing 1)
- STEAP4 (STEAP4 metalloreductase)
- DST (dystonin)
